Does Brown Fat Protect Against Diseases of Aging?
Does Brown Fat Protect Against Diseases of Aging?. Mark P. Mattson. Ageing Res Rev. ;9(1):69. PMC2818667

BAT: its location, cellular composition and thermogenic regulation. A. In humans brown adipose tissue (BAT) is located in interscapular and supraclavicular regions of the thorax, and is innervated by sympathetic nervous system (SNS) neurons that originate in the hypothalamus (HT) (). Cold temperatures and excessive food intake activate the SNS resulting in increased BAT thermogenic activity. B. Cellular features of BAT. The principal cell of BAT is the brown adipose (BA) cell which contains large numbers of mitochondria that utilize energy substrates and O2 and generate heat which is transferred to circulating blood. BAT also contains brown adipose progenitors (BAP) which are capable of dividing and differentiation into BA cells. BAT is innervated by axons from sympathetic neurons that employ the neurotransmitter norepinephrine (NE). C. Thermogenic signal transduction in brown adipocytes. NE released from SNS presynaptic terminals activates adrenergic receptors (R) on the surface of BA cells, resulting in the activation of the GTP-binding protein gs which, in turn, activates adenylate cyclase (AC) to generate cyclic adenosine monophosphate (cAMP). Cyclic AMP then activates cAMP-dependent protein kinase (PKA) which then phosphorylates and thereby activates lipases that hydrolyze triacylglycerols to generate free fatty acids (FFA). The FFA are then transferred into mitochondria where they undergo β-oxidation to generate acetyl Co A (AcCoA) which enters the citric acid cycle (CAC). As a result of b-oxidation and the CAC the energy substrates FADH (flavanine adenine dinucleotide) and NADH (nicotinamide adenine dinucleotide) are generated. BA cells express high amounts of uncoupling protein 1 (UCP1) which, when activated by the pathway just described, mediates a proton leak that uncouples the electron transport chain resulting in heat production.

Candidate Homo sapiens genes, from OCR of the figure and alias matching: LARGE1, SCN10A, BAAT
